Pathway figure: The ASPPR∩A nanocomposite‐enabled thermally‐targeted immune strategy for tumor treatment
Paper: Combined Photothermal and mTOR‐Targeted Therapy Overcomes Immune Evasion and Enhances Checkpoint Blockade Efficacy in Metastatic Triple‐Negative Breast Cancer. Yujie Zhao, et al. Adv Sci (Weinh). 2026 Feb;13(10). PMC12915202, F7

Caption: Schematic of the ASPPR∩A nanocomposite‐enabled thermally‐targeted immune strategy for tumor treatment. The i.v. injected ASPPR∩A nanocomposite is specifically enriched in the tumor microenvironment and internalized by tumor cells. In the acidic endosomes/lysosomes of tumor cells, the drugs were released from the nanocomposite to inhibit the AKT‐mTOR pathway and enhance MHC‐I antigen presentation. Concurrently, upon exposure to laser irradiation, the gold nanocomponents convert light energy into thermal energy, creating a synergistic effect with the mTOR inhibitors to induce cytotoxicity in tumor cells and promote ICD. This dual‐action strategy, comprising PTT and mTOR inhibition, not only synergistically triggers tumor ICD and enhances the release of neoantigens but also counters PTT‐induced mTOR oncogene activation, ultimately promoting MHC‐I antigen presentation. The resultant increased neoantigen release and improved antigen presentation stimulate a systemic antitumor immune response characterized by enhanced T cell infiltration. Subsequently, tumor‐specific T cells are activated by the anti‐PD‐1 antibodies, thereby facilitating effective therapeutic outcomes against primary tumors, untreated metastatic lesions, and immune “cold” tumors
